Etomidate
Homo sapiens, Comparative Toxicogenomics Database, MeSH D005045

Interactions in context:
- Etomidate promotes the reaction [ALB protein modified form results in increased chemical synthesis of Superoxides] (PMID 25421967)
- Etomidate promotes the reaction [ALB protein modified form results in increased cleavage of and results in increased activity of CASP3 protein] (PMID 25421967)
- Etomidate promotes the reaction [gamma-Aminobutyric Acid results in increased activity of [GABRA1 binds to GABRB1 binds to GABRE]] (PMID 10049148)
- Etomidate promotes the reaction [gamma-Aminobutyric Acid results in increased activity of [GABRA1 binds to GABRB1 binds to GABRG2]] (PMID 10049148)
- Etomidate inhibits the reaction [1-(4-ethynylphenyl)-4-propyl-2,6,7-trioxabicyclo(2.2.2)octane binds to GABRB3 protein] (PMID 21111751)

Effects on cell and tissue processes:
- Etomidate affects cellular metabolic process, in Leukocytes (PMID 32679257)
- Etomidate affects glutathione metabolic process, in Leukocytes (PMID 32679257)
- [Etomidate affects glutathione metabolic process] which affects the abundance of Glutathione, in Leukocytes (PMID 32679257)
- Etomidate promotes the reaction [ALB protein modified form results in decreased mitochondrial electron transport, cytochrome c to oxygen], in Endothelial Cells, Cell Line (PMID 25421967)
- Etomidate results in increased positive regulation of apoptotic process, in Endothelial Cells, Cell Line (PMID 25421967)
- Etomidate promotes the reaction [ALB protein modified form results in decreased positive regulation of mitochondrial membrane potential], in Endothelial Cells, Cell Line (PMID 25421967)
- Etomidate promotes the reaction [ALB protein modified form results in increased positive regulation of reactive oxygen species biosynthetic process], in Endothelial Cells, Cell Line (PMID 25421967)
- Etomidate promotes the reaction [ALB protein modified form results in increased positive regulation of release of cytochrome c from mitochondria], in Endothelial Cells, Cell Line (PMID 25421967)
- Etomidate affects protein oxidation, in Leukocytes (PMID 32679257)
